Drug: Aliconazole (INN)
KEGG drug D02584

Properties:
- Formula: C18H13Cl3N2
- Exact mass: 362.0144
- Mol weight: 363.66

Efficacy:
- Antifungal, Ergosterol biosynthesis inhibitor

Targets:
- sterol 14alpha-demethylase

Pathways of the targets:
- Steroid biosynthesis (ko00100)

Class:
- Antifungal
- DG01883  Imidazole antifungal

Classification:
- Drug groups > Antifungal > DG01883  Imidazole antifungal
- Antimicrobials > Antifungals > Ergosterol biosynthesis inhibitor > Imidazole

Comment:
- Imidazole derivative

Cross-references:
- CAS: 63824-12-4
- PubChem: 17396755
- LigandBox: D02584
- J-GLOBAL: J19.222H
